PRP19 (SGD:S000003959)
Organism: Saccharomyces cerevisiae S288C
Type: Gene Ontology causal activity model

Annotated activities:
- PRP19 acts in generation of catalytic spliceosome for first transesterification step [mutant phenotype: PMID 12970570]
- PRP19 has ubiquitin-protein transferase activity [direct assay: PMID 12627222]
Other statements:
- PRP19 (located in cytoplasm) [high throughput direct assay: PMID 11914276]
- PRP19 (located in cytosol) [direct assay: PMID 22932476]
- PRP19 (located in mitochondrion) [high throughput direct assay: PMID 14576278]
- PRP19 (located in nucleus) [direct assay: PMID 22932476]
- PRP19 (part of Prp19 complex) [direct assay: PMID 8194532]
- PRP19 (part of U2-type catalytic step 1 spliceosome) [direct assay: PMID 8248176]